Pathway: betaine biosynthesis via choline pathway
Organism: Staphylococcus aureus (strain bovine RF122 / ET3-1)

Class: Amine and polyamine biosynthesis

Sub-pathway: betaine aldehyde from choline (cytochrome c reductase route)
Step 1 of 1: Oxygen-dependent choline dehydrogenase, gene betA (SAB2486c), UniProt Q2YWJ5, EC 1.1.99.1, 1.2.1.8
  choline + A = betaine aldehyde + AH2 [RHEA:17433]
  betaine aldehyde + NAD(+) + H2O = glycine betaine + NADH + 2 H(+) [RHEA:15305]
  Cofactors: FAD
  Function: Involved in the biosynthesis of the osmoprotectant glycine betaine. Catalyzes the oxidation of choline to betaine aldehyde and betaine aldehyde to glycine betaine at the same rate.
  Evidence for the pathway: by sequence model
